Organism: Homo sapiens

Regulation collected from pathway and interaction resources:
- GRIN1 (Glutamate receptor ionotropic, NMDA 1) acts on [this gene product] [BioGRID, HINT, HPRD, REACH; PMID 9721050, 11279200, 15888440, 26875626, 26919761, 28105280, 30590034, 34186027, 34321660, 36309015, 9849671, 10862698, 11803122, 12068077, 12191494, 12893641, 14732708, 8139656, 20585660, 24291102]
- DLG4 (MAGUK scaffold protein DLG4) activates [this gene product] [BioGRID, CA1, Cui2007, DOMINO, HINT, HPRD, IntAct, LMPID, Lit-BM-17, SIGNOR, SPIKE, Wang; PMID 10648730, 18400955, 11677266, 11937501, 12399578, 7569905, 8922396, 17360663, 22375001, 8601796, 9278515, 10336672, 11222640, 12419528, 16990796, 21653829, 9286858]
- SRC (Proto-oncogene tyrosine-protein kinase Src) activates [this gene product] [CA1, Cui2007, HPRD, HPRD-phos, PhosphoPoint, PhosphoSite, REACH, SIGNOR, Sparser, Wang, iPTMnet; PMID 10846184, 11677266, 10195142, 10458595, 10884433, 12932824, 20448061, 23933820, 33037073, 19834457, 26441533, 26942227, 29063113, 31909296]
- CDK5 (Cyclin-dependent kinase 5) activates [this gene product] [HPRD, PhosphoPoint, PhosphoSite, REACH, SIGNOR, Sparser, iPTMnet, phosphoELM; PMID 11675505, 20685978, 22836916, 22870316, 27443506, 28045138, 31235685, 34814918]
- FYN (Tyrosine-protein kinase Fyn) activates [this gene product] [CA1, Cui2007, HPRD, PhosphoPoint, PhosphoSite, SIGNOR, SPIKE, Wang, iPTMnet; PMID 11677266, 9670010, 9892651, 10458595, 12932824, 19834457, 10195142, 16713569]
- CAMK2A (Calcium/calmodulin-dependent protein kinase type II subunit alpha) acts on [this gene product] [CA1, Cui2007, HPRD, HPRD-phos, PhosphoPoint, PhosphoSite, Wang, iPTMnet; PMID 10077668, 12379661, 12147342, 11104776, 11222640, 34233182]
- CALM1 (Calmodulin-1) inhibits [this gene product] [CA1, Cui2007, Wang; PMID 12379661, 8625412, 9728925, 9952395]
- CALM2 (Calmodulin-2) inhibits [this gene product] [CA1, Cui2007, Wang; PMID 12379661, 8625412, 9728925, 9952395]
- CALM3 (Calmodulin-3) inhibits [this gene product] [CA1, Cui2007, Wang; PMID 12379661, 8625412, 9728925, 9952395]
- CAPN1 (Calpain-1 catalytic subunit) inhibits [this gene product] [CA1, Cui2007, Wang; PMID 10846184, 11553682, 11677266]
- PRKCA (Protein kinase C alpha type) inhibits [this gene product] [CA1, Cui2007, HPRD, HPRD-phos, PhosphoPoint, PhosphoSite, SIGNOR, Wang, iPTMnet; PMID 8316301, 9115280, 11104776]
- DYRK1A (Dual specificity tyrosine-phosphorylation-regulated kinase 1A) activates [this gene product] [REACH, SIGNOR, Sparser; PMID 25368549, 27840603]
- IL16 (Pro-interleukin-16) acts on [this gene product] [CellTalkDB, HPRD; PMID 32103204, 10479680]
- PTPN4 (Tyrosine-protein phosphatase non-receptor type 4) acts on [this gene product] [BioGRID, HINT, HPRD, PDZBase; PMID 22000519, 10748123]
- CAMK2B (Calcium/calmodulin-dependent protein kinase type II subunit beta) acts on [this gene product] [HPRD, HPRD-phos, PhosphoPoint, PhosphoSite, iPTMnet; PMID 12147342]
- CASK (Peripheral plasma membrane protein CASK) acts on [this gene product] [HPRD, PhosphoPoint; PMID 16637659]
- CDK1 (Cyclin-dependent kinase 1) acts on [this gene product] [HPRD, NetworKIN, phosphoELM; PMID 17570479]
- PPP1CC (Serine/threonine-protein phosphatase PP1-gamma catalytic subunit) inhibits [this gene product] [CA1, Cui2007, Wang; PMID 8183343]
- PPP2R5C (Serine/threonine-protein phosphatase 2A 56 kDa regulatory subunit gamma isoform) inhibits [this gene product] [CA1, Cui2007, Wang; PMID 8183343]
- PPP3R1 (Calcineurin subunit B type 1) inhibits [this gene product] [CA1; PMID 7514273]
- PRKACA (cAMP-dependent protein kinase catalytic subunit alpha) activates [this gene product] [CA1, Cui2007, KEGG, Wang; PMID 9115280]
- PTK2B (Protein-tyrosine kinase 2-beta) acts on [this gene product] [BioGRID, HPRD, PhosphoPoint; PMID 11478920]
- PTPN5 (Tyrosine-protein phosphatase non-receptor type 5) inhibits [this gene product] [SIGNOR; PMID 27857196]
- Signalling regulators without a cited paper, each acts on [this gene product]: CDK10, CDK11B, CDK12, CDK13, CDK16, CDK17, CDK18, CDK19, CDK2, CDK20, CDK3, CDK4, CDK6, CDK7, CDK8, CDK9 [HPRD, phosphoELM]
- Signalling regulators without a cited paper, each inhibits [this gene product]: PPP1CA [KEGG]; PPP3CA [Wang]
- MYCN (N-myc proto-oncogene protein) induces transcription of [this gene product] [HTRI, HTRIdb, DoRothEA confidence D; PMID 16093321]
- hsa-miR-125b targets the mRNA of [this gene product] [miRTarBase; PMID 20159450]
- Phosphorylation at Tyr943 by FYN [PhosphoSite]
- Phosphorylation at Ser1048 by DYRK1A [REACH, SIGNOR, Sparser; PMID 25368549, 27840603]
- Phosphorylation at Tyr1105 by FYN [HPRD, PhosphoSite, SIGNOR; PMID 10195142]; SRC [HPRD, KEA, PhosphoSite, SIGNOR; PMID 10195142]
- Phosphorylation at Tyr1118 by FYN [PhosphoSite]
- Phosphorylation at Tyr1184 by SRC [PhosphoSite]
- Phosphorylation at Tyr1187 by FYN [PhosphoSite]
- Phosphorylation at Ser1232 by CDK5 [HPRD, KEA, REACH, SIGNOR, Sparser, phosphoELM; PMID 11675505, 20685978, 22836916, 22870316, 27443506, 28045138, 31235685, 34814918]; CDK1 [HPRD, KEA, phosphoELM; PMID 17570479]; CDK2 [HPRD, phosphoELM]; CDK3 [HPRD, phosphoELM]; CDK10 [HPRD, phosphoELM]; CDK4 [HPRD, phosphoELM]; CDK6 [HPRD, phosphoELM]; CDK7 [HPRD, phosphoELM]; CDK8 [HPRD, phosphoELM]; CDK19 [HPRD, phosphoELM]; CDK11B [HPRD, phosphoELM]; CDK9 [HPRD, phosphoELM]; CDK13 [HPRD, phosphoELM]; CDK12 [HPRD, phosphoELM]; CDK16 [HPRD, phosphoELM]; CDK17 [HPRD, phosphoELM]; CDK18 [HPRD, phosphoELM]; CDK20 [HPRD, phosphoELM]
- Phosphorylation at Tyr1246 by FYN [PhosphoSite]
- Phosphorylation at Tyr1267 by SRC [HPRD, KEA, PhosphoSite, SIGNOR; PMID 10846184, 10195142]; FYN [HPRD, PhosphoSite, SIGNOR; PMID 10195142]
- Phosphorylation at Ser1291 by CAMK2A [HPRD, KEA; PMID 12147342]; CAMK2B [HPRD, KEA; PMID 12147342]
- Phosphorylation at Tyr1292 by SRC [PhosphoSite]
- Phosphorylation at Tyr1325 by SRC [PhosphoSite, REACH, SIGNOR, Sparser; PMID 19834457, 26942227, 29063113, 31909296]; FYN [PhosphoSite, SIGNOR; PMID 19834457]
- Phosphorylation at Tyr1387 by SRC [HPRD, KEA, PhosphoSite, REACH, SIGNOR; PMID 10195142, 26441533]; FYN [SIGNOR; PMID 10195142]
- Phosphorylation at Ser1416 by PRKCA [HPRD, KEA, SIGNOR; PMID 11104776]
- Phosphorylation at Tyr1423 by SRC [PhosphoSite]
- Phosphorylation at Ser1459 by CAMK2A [PhosphoSite]
- Binding partners, no direction known: ACTN1 [HPRD, SPIKE; PMID 11854440, 16713569]; ACTN3 [CA1, Cui2007, Wang; PMID 11246149, 12379661, 9009191, 9728925, 9952395]; AKAP9 [CA1, Cui2007, Wang; PMID 9482789]; DLG1 [CA1, Cui2007, HINT, HPRD, LMPID, Lit-BM-17, Wang; PMID 10336672, 12933808, 8601796]; DLG2 [CA1, Cui2007, HPRD, Wang; PMID 8755482, 8922396, 10648730, 12890763]; [this gene product] [HINT, HPRD; PMID 15888440, 23604598, 30590034, 34186027, 34321660, 11222640]; NCAPH [CA1, Cui2007, Wang; PMID 10827168]; PATJ [Cui2007, HPRD, Wang; PMID 9647694]; RASGRF1 [CA1, Cui2007, Wang; PMID 14622581]; SPTBN2 [CA1, Cui2007, Wang; PMID 11677266, 9670010]; TUBB [Cui2007, Wang]; ZMYND8 [Cui2007, Wang]

Intercellular roles and location: cell surface, extracellular, intracellular, ion channel, peripheral, plasma membrane, receptor, transmembrane, transporter

Target: GRIN2A
Identifier: Q12879
Protein name: Glutamate receptor ionotropic, NMDA 2A